WP4292 (SBML model, repository BiGCAT-UM/imd-pathway-curation)
Converted automatically from a diagram. The converter did not recognize some arrows, so a reaction below may stand for an inhibition or another kind of link.

Publication: PMID 9783642403361

This pathway visualises the conversion of methionine to inorganic sulphates (involving the formation of homocysteine, a toxic intermediate also related to MTHFR deficiency [https://www.wikipathways.org/index.php/Pathway:WP4288]). Methionine, an essential amino acid, is taken in from diet and can be created from breaking down proteins.
This pathway was inspired by Chapter 3 of the book of Blau (ISBN 3642403360 (978-3642403361)).
[-:-] Unknown node in line: BiopaxRef [ARROW:bd558] Invalid interaction type "ARROW" as an output from reaction. [ARROW:b596e] Invalid interaction type "ARROW" as an output from reaction. [ARROW:d4f80] Invalid interaction type "ARROW" as an output from reaction. [ARROW:a9170] Invalid interaction type "ARROW" as an output from reaction. [ARROW:aaac6] Invalid interaction type "ARROW" as an output from reaction. [ARROW:e65dc] Invalid interaction type "ARROW" as an output from reaction. [ARROW:e2665] Invalid interaction type "ARROW" as an output from reaction. [Label:bd979] Label cannot be part of reaction. Tranforming to Unknown [Label:d0a99] Label cannot be part of reaction. Tranforming to Unknown [Label:d9ead] Label cannot be part of reaction. Tranforming to Unknown [Label:d6d82] Label cannot be part of reaction. Tranforming to Unknown [Label:ccc93] Label cannot be part of reaction. Tranforming to Unknown [Label:a444d] Label cannot be part of reaction. Tranforming to Unknown [Label:b3f5b] Label cannot be part of reaction. Tranforming to Unknown [UnknownPositiveInfluenceReaction:d8870] Reaction should contain only one reactant and one product. [HeterodimerAssociationReaction:e4914] Reaction should contain at least 2 reactants. GraphId: e4914 [HeterodimerAssociationReaction:ece5a] Reaction should contain at least 2 reactants. GraphId: ece5a

Compartments: Biomarker (size 1); default (size 1)

Species
- Sulfate: symbol species_0; in default; initial 0; HMDB HMDB0001448
- S-Adenosylhomocysteine: symbol species_1; in default; initial 0; CHEBI:16680
- Cytathionine beta-
sythase deficiency: symbol species_2; in default; initial 0; OMIM:263200. DISEASE aka classical homocystinuria, CYSTATHIONINURIA
- Methyl-
cobalamin [default]: symbol species_3; initial 0; CHEBI:28115. "This vitamer is one of two active coenzymes used by vitamin B12-dependent enzymes and is the specific vitamin B12 form used by 5-methyltetrahydrofolate-homocysteine methyltransferase (MTR), also known as methionine synthase" https://en.wikipedia.org/wiki/Methylcobalamin
- MAT1A: symbol species_4; in default; initial 0; UniProt Q00266 MAT1A
- Methionine: symbol species_5; in default; initial 0; CHEBI:16643
- Build proteins: symbol species_6; in default; initial 0
- Cystathionine: symbol species_7; in default; initial 0; CHEBI:17482
- MS [default]: symbol species_8; initial 0; UniProt Q99707 MTR. 5-methyltetrahydrofolate-homocysteine methyltransferase
- Sulphocysteine: symbol species_9; in default; initial 0; CHEBI:27891
- Methionine adenosyltransferase I/III: symbol species_10; in default; initial 0; EC 2.5.1.6
- Sarcosine: symbol species_11; in default; initial 0; CHEBI:15611
- CTH: symbol species_12; in default; initial 0; Ensembl ENSG00000116761. cystathioniune gamma-lyase
- CyD: symbol species_13; in default; initial 0; UniProt Q16878 CDO1. Cysteine dioxygenase type 1
- Cysteine: symbol species_14; in default; initial 0; CHEBI:15356
- Protein in
Complex
Cofactor: symbol species_15; in Biomarker; initial 0
- CSAT: symbol species_16; in default; initial 0; EC 2.6.1.-. cysteine sulphinate alpha-oxoglutarate aminotransferase Not available in Uniprot (yet) 2021-01-17
- HTOx: symbol species_17; in default; initial 0; EC 1.8.1.3. hypothaurine:NAD+ oxidoreductase Two known cofactors: heme,Molybdenum
- Taurine: symbol species_18; in default; initial 0; CHEBI:15891
- GNMT deficiency: symbol species_19; in default; initial 0; OMIM:606664. DISEASE
- Cysteine sulfinic acid
: symbol species_20; in default; initial 0; CHEBI:61085. aka 3-sulfino-L-alanine
- SAHH deficiency: symbol species_21; in default; initial 0; OMIM:613752. DISEASE aka HYPERMETHIONINEMIA WITH S-ADENOSYLHOMOCYSTEINE HYDROLASE DEFICIENCY
- S-Adenosylmethionine: symbol species_22; in default; initial 0; CHEBI:67040
- MAT2B: symbol species_23; in default; initial 0; UniProt H7C0X7
- AHCY: symbol species_24; in default; initial 0; UniProt P23526 AHCY. S-adenosylhomocysteine hydrolase
- cbbaa: symbol species_25; in default; initial 0
- Cystathionase
deficiency: symbol species_26; in default; initial 0; OMIM:219500. DISEASE aka cystathionine gamma-lyase deficiency
- GNMT: symbol species_27; in default; initial 0; UniProt Q14749 GNMT
- c27f3: symbol species_28; in default; initial 0
- Homocysteine: symbol species_29; in default; initial 0; CHEBI:17230
- MAT2A: symbol species_30; in default; initial 0; UniProt B4DEX8
- Beta-Sulfinyl pyruvate: symbol species_31; in default; initial 0; HMDB HMDB0002332
- Betaine: symbol species_32; in default; initial 0; CHEBI:17750
- Vit. B12
pathway: symbol species_33; in default; initial 0
- Adenosine kinase 
deficiency: symbol species_34; in default; initial 0; OMIM:614300. DISEASE aka hypermethioninemia due to adenosine kinase deficiency.
- Sulfite: symbol species_35; in default; initial 0; CHEBI:26823
- H2O: symbol species_36; in default; initial 0; CHEBI:15377
- Diphosphate ion: symbol species_37; in default; initial 0
- Sulphite oxidase
deficiency: symbol species_38; in default; initial 0; OMIM:272300. DISEASE aka isolated sulphite oxidase deficiency
- Adenosine: symbol species_39; in default; initial 0; CHEBI:16335
- ADKD: symbol species_40; in default; initial 0; Ensembl ENSG00000156110. aka Adenosine kinase
- Phosphate ion: symbol species_41; in default; initial 0
- SUOX: symbol species_42; in default; initial 0; EC 1.8.3.1. Sulfite oxidase
- BMT: symbol species_43; in default; initial 0; UniProt E5RJH0. aka Betaine--homocysteine S-methyltransferase 1
- Methyl-
cobalamin [default]: symbol species_44; initial 0; CHEBI:28115. "This vitamer is one of two active coenzymes used by vitamin B12-dependent enzymes and is the specific vitamin B12 form used by 5-methyltetrahydrofolate-homocysteine methyltransferase (MTR), also known as methionine synthase" https://en.wikipedia.org/wiki/Methylcobalamin
- Hypotaurine: symbol species_45; in default; initial 0; CHEBI:16668
- CBS: symbol species_46; in default; initial 0; Ensembl ENSG00000160200. cystathioniune beta-synthase
- MAT deficiency: symbol species_47; in default; initial 0; OMIM:250850. DISEASE aka HYPERMETHIONINEMIA
- AMP: symbol species_48; in default; initial 0; CHEBI:16027
- Methylation on
DNA, RNA, hormones,
Lipids, proteins, 
Creatine-P etc.: symbol species_49; in default; initial 0
- CySD: symbol species_50; in default; initial 0; UniProt Q9Y600 CSAD. Cysteine sulfinic acid decarboxylase
- b1016: symbol species_51; in default; initial 0
- X-MT: symbol species_52; in default; initial 0. S-adenosylmethionine-dependent transmethylation enzymes
- MS [default]: symbol species_53; initial 0; UniProt Q99707 MTR. 5-methyltetrahydrofolate-homocysteine methyltransferase
- ATP: symbol species_54; in default; initial 0; CHEBI:15422
- ee4bd: symbol species_55; in default; initial 0
- Glycine: symbol species_56; in default; initial 0; HMDB HMDB0000123

Reactions
1. aad6b (biochemical reaction): Methionine + ee4bd => S-Adenosylmethionine + cbbaa + MAT deficiency
   catalyst: c27f3
   PMID 16435220
2. e4914: Methyl-
cobalamin [default] (species_3) => b1016
3. e2f0d (catalysis): Sulfite => Sulphocysteine
4. dfac5 (biochemical reaction): Cysteine sulfinic acid
 => Hypotaurine
   catalyst: CySD
   rhea 16878
5. cbc69 (biochemical reaction): Adenosine => AMP + Adenosine kinase 
deficiency
   catalyst: ADKD
6. e449d (biochemical reaction): Cysteine => Cysteine sulfinic acid

   catalyst: CyD
   rhea 20442
7. c5b36 (biochemical reaction): S-Adenosylhomocysteine => Adenosine + SAHH deficiency
   catalyst: AHCY
8. cdc70 (biochemical reaction): Beta-Sulfinyl pyruvate => Sulfite
9. f3c3d (biochemical reaction): Hypotaurine => Taurine
   catalyst: HTOx
10. ece5a: MS [default] (species_53) => b1016
11. cf1c4 (catalysis): Methionine => Vit. B12
pathway
12. e54ee (biochemical reaction): Cystathionine => Cysteine + Cystathionase
deficiency
   catalyst: CTH
13. c55a6 (biochemical reaction): S-Adenosylhomocysteine => Homocysteine
14. f3a12 (catalysis): Methionine => Build proteins
15. d8870: S-Adenosylmethionine => Methylation on
DNA, RNA, hormones,
Lipids, proteins, 
Creatine-P etc.
   catalyst: X-MT
   S-adenosylmethionine-dependent transmethylation reactions
16. a5657 (biochemical reaction): Cysteine sulfinic acid
 => Beta-Sulfinyl pyruvate
   catalyst: CSAT
   PMID 6822523
   Not available in Rhea (yet) 2021-01-17
17. f8a48 (catalysis): Build proteins => Methionine
18. e26dd (biochemical reaction): Homocysteine => Methionine
   catalyst: b1016
   rhea 11173
19. abe14 (biochemical reaction): Sulfite => Sulfate + Sulphite oxidase
deficiency
   catalyst: SUOX
20. ec0ec (catalysis): Homocysteine => Vit. B12
pathway
21. fc670 (biochemical reaction): Homocysteine + Betaine => Methionine
   catalyst: BMT
22. e6822 (biochemical reaction): S-Adenosylmethionine + Glycine => S-Adenosylhomocysteine + Sarcosine + GNMT deficiency
   catalyst: GNMT
23. e15c9 (biochemical reaction): Homocysteine => Cystathionine + Cytathionine beta-
sythase deficiency
   catalyst: CBS